lipid IVA biosynthesis (E. coli)

Organisms with evidence: Arabidopsis thaliana
Source: PlantCyc 17.0

Reaction steps:
1. UDP-N-acetyl-α-D-glucosamine + a (3R)-3-hydroxytetradecanoyl-[acp] => UDP-3-O-[(3R)-3-hydroxymyristoyl]-N-acetyl-α-D-glucosamine + ACP (EC 2.3.1.129; UDPNACETYLGLUCOSAMACYLTRANS-RXN)
   no enzyme is linked to this step in the database
2. UDP-3-O-[(3R)-3-hydroxymyristoyl]-N-acetyl-α-D-glucosamine + H2O => UDP-3-O-[(3R)-3-hydroxymyristoyl]-α-D-glucosamine + acetate (EC 3.5.1.108; UDPACYLGLCNACDEACETYL-RXN)
   no enzyme is linked to this step in the database
3. a (3R)-3-hydroxytetradecanoyl-[acp] + UDP-3-O-[(3R)-3-hydroxymyristoyl]-α-D-glucosamine => UDP-2-N,3-O-bis[(3R)-3-hydroxytetradecanoyl]-α-D-glucosamine + ACP + H+ (EC 2.3.1.191; UDPHYDROXYMYRGLUCOSAMNACETYLTRANS-RXN)
   no enzyme is linked to this step in the database
4. H2O + UDP-2-N,3-O-bis[(3R)-3-hydroxytetradecanoyl]-α-D-glucosamine => 2 H+ + lipid X (E. coli) + UMP (EC 3.6.1.54; LIPIDXSYNTHESIS-RXN)
   no enzyme is linked to this step in the database
5. lipid X (E. coli) + UDP-2-N,3-O-bis[(3R)-3-hydroxytetradecanoyl]-α-D-glucosamine => lipid A disaccharide (E. coli) + UDP + H+ (EC 2.4.1.182; LIPIDADISACCHARIDESYNTH-RXN)
   no enzyme is linked to this step in the database
6. lipid A disaccharide (E. coli) + ATP => lipid IVA (E. coli) + ADP + H+ (EC 2.7.1.130; TETRAACYLDISACC4KIN-RXN)
   no enzyme is linked to this step in the database

Identifier: NAGLIPASYN-PWY
Pathway class: Lipid IVA Biosynthesis

Summary:
Lipid A is a major cell envelop component of Gram-negative bacteria. There is no evidence of existence of lipid A in plants. However many gene homologous of the pathway have been identified from the Arabidopsis genome. It suggests that plants may use a similar pathway in synthesizing structural-similar compounds.
